Caption: Synthetic pathway to obtain the 5′-homo-4′selenonucleosides 136 and 139.
Paper: Sweet Selenium: Synthesis and Properties of Selenium-Containing Sugars and Derivatives. Francesca Mangiavacchi, et al. Pharmaceuticals (Basel). 2020 Sep;13(9):211. PMC7558951, S23
Pathway figure: Synthetic pathway to obtain the 5′-homo-4′selenonucleosides 136 and 139
